An enzyme

[Reaction]
- acetyl-[citrate (pro-3S)-lyase] + H2O = holo-[citrate (pro-3S)-lyase] + acetate

[Reactions in KEGG]
- Acetyl-[citrate (pro-3S)-lyase] + H2O <=> Holo-[citrate (pro-3S)-lyase] + Acetate (R04450)

[Substrates]
- acetyl-[citrate (pro-3S)-lyase]; H2O

[Products]
- holo-[citrate (pro-3S)-lyase]; acetate

The enzyme described above: citrate-lyase deacetylase
EC 3.1.2.16
Class: Hydrolases > Acting on ester bonds > Thioester hydrolases
Systematic name: acetyl-[citrate-(pro-3S)-lyase] hydrolase
Also called: [citrate-(pro-3S)-lyase] thiolesterase; acetyl-S-(acyl-carrier protein) enzyme thioester hydrolase; citrate lyase deacetylase; [citrate-(pro-3S)-lyase](acetyl-form) hydrolase

[Comment]
- In the proteobacterium Rubrivivax gelatinosus, this enzyme modulates the activity of EC 4.1.3.6, citrate (pro-3S)-lyase, by converting it from its active acetyl form into its inactive thiol form by removal of its acetyl groups [2]. The activity of citrate-lyase deacetylase is itself inhibited by L-glutamate [2].

[History]
- EC 3.1.2.16 created 1989

[References]
- Giffhorn F and Gottschalk G. Inactivation of citrate lyase from Rhodopseudomonas gelatinosa by a specific deacetylase and inhibition of this inactivation by L-(+1-glutamate. J Bacteriol 124:1052-61 (1975) PMID:356
- Giffhorn F et al. Citrate lyase deacetylase of Rhodopseudomonas gelatinosa. Isolation of the enzyme and studies on the inhibition by L-glutamate. Eur J Biochem 111:461-71 (1980) PMID:7460909
